Pathway figure: Somatic mutations affect key pathways in lung adenocarcinoma
Paper: Somatic mutations affect key pathways in lung adenocarcinoma. Li Ding, et al. Nature. 2008 Oct 23;455(7216):1069-1075. PMC2694412, F6
Automatic matches of the figure's words to Homo sapiens gene names (unchecked): EGFR, INSR, CDKN2A, NF1, PTEN, MDM2, ATM, CTNNB1, TSC2, TSC1, RB1, TP53, APC, MTOR, STK11

Caption: Genetic alterations in lung adenocarcinoma frequently occur in genes of the MAPK signalling, p53 signalling, Wnt signalling, cell cycle and mTOR pathways. Oncoproteins are indicated in pink to red and tumour suppressor proteins are shown in light to dark blue. The darkness of the colours is positively correlated to the percentage of tumours with genetic alterations. Frequency of genetic alterations for each of these pathway members in 188 tumours is indicated. Genes (EGFR, FGFR1, FGFR4, KDR, EPHA3, KRAS, NRAS, MDM2 and CDK6) lying in regions of focal amplification were analysed for the percentage of samples with copy number amplification. Samples with greater than 2.5 and fewer than 1.5 DNA copies were considered as amplified and deleted, respectively. Selected components of each pathway are shown in the figure.
